MNXR160581: Phenylacetate 2-hydroxylase

Reaction: (2-hydroxyphenyl)acetate (MNXM2160) = 2-phenylacetate (MNXM737265) + H2O (WATER)
Not balanced or not checked.
Compounds:
- (2-hydroxyphenyl)acetate (MNXM2160; chebi:62423), C8H7O3, charge -1, SMILES O=C([O-])CC1=CC=CC=C1O
- 2-phenylacetate (MNXM737265; chebi:18401), C8H7O2, charge -1, SMILES O=C([O-])CC1=CC=CC=C1
- H2O (WATER; mnx:WATER), H2O, charge 0, SMILES [H]O[H]

The same reaction in each source database:
- BiGG PHACA (Phenylacetate 2-hydroxylase): H+ + 2-Hydroxyphenylacetate = H2O H2O + Phenylacetic acid
